# PAFAH1B2, platelet-activating factor acetylhydrolase 1b, catalytic subunit 2 (30kDa) (Homo sapiens)

Lipid-related gene in the LIPID MAPS Proteome Database (LMP001172). Gene ID 5049. UniProt P68402.

Synonyms: HEL-S-303
Alternate names: platelet-activating factor acetylhydrolase IB subunit beta; PAFAH subunit beta; PAF-AH subunit beta; PAF-AH 30 kDa subunit; PAF-AH1b alpha 2 subunit; PAF acetylhydrolase 30 kDa subunit; epididymis secretory protein Li 303; intracellular platelet-activating factor acetylhydrolase alpha 2 subunit; platelet-activating factor acetylhydrolase, isoform Ib, subunit 2 (30kDa)
Map Location: 11q23
EC Number: 3.1.1.47
Summary: Platelet-activating factor acetylhydrolase (PAFAH) inactivates platelet-activating factor (PAF) into acetate and LYSO-PAF. This gene encodes the beta subunit of PAFAH, the other subunits are alpha and gamma. Multiple alternatively spliced transcript variants have been described for this gene. [provided by RefSeq, Jan 2014]
Catalytic Activity: 1-alkyl-2-acetyl-sn-glycero-3-phosphocholine + H(2)O = 1-alkyl-sn-glycero-3-phosphocholine + acetate.
Function: Inactivates PAF by removing the acetyl group at the sn-2 position. This is a catalytic subunit.
Similarity: Belongs to the 'GDSL' lipolytic enzyme family. Platelet-activating factor acetylhydrolase IB beta/gamma subunits subfamily.
Similarity: Belongs to the 'GDSL' lipolytic enzyme family. Platelet-activating factor acetylhydrolase IB beta/gamma subunits subfamily. {ECO:0000305}.
Subcellular Location: Cytoplasm.
Subunit: Cytosolic PAF-AH IB is formed of three subunits of 45 kDa (alpha), 30 kDa (beta) and 29 kDa (gamma). The catalytic activity of the enzyme resides in the beta and gamma subunits, whereas the alpha subunit has regulatory activity. Trimer formation is not essential for the catalytic activity.
Tissue Specificity: Ubiquitous.
Tissue Specificity: Ubiquitous. {ECO:0000269 PubMed:9144386}.
KEGG pathways: Ether lipid metabolism; Metabolic pathways
GO function: 1-alkyl-2-acetylglycerophosphocholine esterase activity (IEA)
GO process: brain development (IEA); lipid catabolic process (IEA); lipid metabolic process (TAS); positive regulation of macroautophagy (IMP); spermatogenesis (IEA)
GO component: cytoplasm (TAS); cytosol (IEA); extracellular vesicular exosome (IDA); nucleolus (IDA); plasma membrane (IDA)
Domains: SGNH_hydro-type_esterase_dom